Caffeine Drug Metabolism Action Pathway (SMP0142664, PW144332)

Organism: Homo sapiens
Category: Metabolite Pathway / Drug Action

Compounds and other labels in the diagram
Caffeine